MNXR201904: reaction in the MetaNetX namespace

Reaction: reduced [NADPH--hemoprotein reductase] + (2S)-naringenin 4',7-dimethyl ether + O2 = oxidized [NADPH--hemoprotein reductase] + (2S)-carthamidin-4',7-dimethyl ether + H2O
Not balanced or not checked.
Compounds:
- reduced [NADPH--hemoprotein reductase] (MNXM1090405; rheaG:11964)
- (2S)-naringenin 4',7-dimethyl ether (MNXM1377973; chebi:192816), C17H16O5, charge 0, SMILES COC1=CC=C([C@@H]2CC(=O)C3=C(C=C(OC)C=C3O)O2)C=C1
- O2 (MNXM735438; chebi:15379), O2, charge 0, SMILES O=O
- oxidized [NADPH--hemoprotein reductase] (MNXM1090406; rheaG:11965)
- (2S)-carthamidin-4',7-dimethyl ether (MNXM1377974; chebi:192817), C17H16O6, charge 0, SMILES COC1=CC=C([C@@H]2CC(=O)C3=C(C=C(OC)C(O)=C3O)O2)C=C1
- H2O (WATER; mnx:WATER), H2O, charge 0, SMILES [H]O[H]

The same reaction in each source database:
- Rhea 73439: (2S)-naringenin 4',7-dimethyl ether + reduced [NADPH--hemoprotein reductase] + O2 = (2S)-carthamidin-4',7-dimethyl ether + oxidized [NADPH--hemoprotein reductase] + H2O + H(+)
